# 4-(gamma-L-glutamylamino)butanoyl-[BtrI acyl-carrier protein] monooxygenase
KEGG ortholog K13561
Symbol: btrO
EC: 1.14.14.13

Reactions catalysed:
  4-(gamma-L-Glutamylamino)butanoyl-[acp] + Reduced FMN + Oxygen <=> 4-(gamma-L-Glutamylamino)-(2S)-2-hydroxybutanoyl-[acp] + FMN + H2O (R08908)

Pathways:
  Neomycin, kanamycin and gentamicin biosynthesis (map00524)
  Biosynthesis of secondary metabolites (map01110)
